Curated chemical-gene interactions, Comparative Toxicogenomics Database
Organism: Mus musculus

The compound results in increased expression of mRNA:
- Cyp1a2, Cyp2e1, Cyp3a11 (PMID 28257954)

The compound results in increased expression of protein:
- Cyp1a2, Cyp2e1, Cyp3a11 (PMID 28257954)

Effects on cell and tissue processes:
- the compound results in increased L-aspartate:2-oxoglutarate aminotransferase activity, in Serum (PMID 28257954)
- the compound results in increased lipid catabolic process, in Liver (PMID 28257954)

Compound: canadine (MeSH C004645)
